Kinetic measurements of one enzymatic reaction
Bacteroides stercoris: heparin-sulfate lyase (EC 4.2.2.8), hepC (C7EXL6). Source: Cloning, overexpression, and characterization of recombinant heparinase III from Bacteroides stercoris HJ-15 (PMID 19908038).
  - forward direction; rate law Michaelis-Menten; recombinant; pH 6.6, 45 °C; Vmax 0.0008635 katal g^-1, Km(Heparan sulfate) 0.08808 mg/ml

Reaction: Heparan sulfate <-> alpha-deltaUA-GlcNS6S + alpha-deltaUA-GlcN + alpha-deltaUA-GlcNAc (SABIO-RK)